Measured equilibrium constants and enthalpies of enzyme-catalysed reactions
2-deoxy-D-ribose 5-phosphate(aq) = D-glyceraldehyde 3-phosphate(aq) + acetaldehyde(aq)
  Pricer W.E.; Horecker B.L.; J. Biol. Chem.; 235 1292 (1960). Method: enzymatic assay, chemical analysis, and spectrophotometry. Buffer: maleate (0.025 mol dm-3).
  - K' 0.000235, T 310.15 K, pH 6.3, rating B
2-deoxy-D-ribose 5-phosphate(aq) = D-glyceraldehyde 3-phosphate(aq) + acetaldehyde(aq)
  01TIS/IHL
  - K' 0.00024, T 298.15 K, pH 7, rating C
2-deoxy-D-ribose 5-phosphate(aq) = D-glyceraldehyde 3-phosphate(aq) + acetaldehyde(aq)
  Groth D.P.; J. Biol. Chem.; 242 155 (1967). Method: spectrophotometry. Buffer: Tris (0.005 mol dm-3).
  - K' 0.00025, T 295.15 K, pH 7.5, rating B

Thermodynamics of the reactions of deoxyribose-phosphate aldolase (EC 4.1.2.4), NIST TECRDB.